A compound

Properties:
  Formula: C24H30O4
  Exact mass: 382.2144
  Mol weight: 382.49

Classification:
  Phytochemical compounds > Phenylpropanoids > Coumarins > Coumarins

The compound described above: Ammoresinol
KEGG compound C09056

Cross-references:
  CAS: 643-57-2
  PubChem: 11248
  ChEBI: 2671
  KNApSAcK: C00002449
  NIKKAJI: J12.509A
